FRAS1: innate immunity interactions
Curated in InnateDB. Organism: Homo sapiens.

ZFP41 interacts with FRAS1 (physical association). anti tag coimmunoprecipitation, epithelial cell, embryonic kidney cell line, PMID 26186194
ZPBP2 interacts with FRAS1 (physical association). anti tag coimmunoprecipitation, epithelial cell, embryonic kidney cell line, PMID 26186194